Tetradecanoylphorbol Acetate (part 5 of 18)
Oryctolagus cuniculus, Comparative Toxicogenomics Database, MeSH D013755

- [Tetradecanoylphorbol Acetate co-treated with Ionomycin] results in decreased expression of DCTN1 mRNA (PMID 25613284)
- [Tetradecanoylphorbol Acetate co-treated with Ionomycin] results in increased expression of DCTN3 mRNA (PMID 25613284)
- [Tetradecanoylphorbol Acetate co-treated with Ionomycin] results in increased expression of DCUN1D3 mRNA (PMID 25613284)
- [Tetradecanoylphorbol Acetate co-treated with Ionomycin] results in increased expression of DCUN1D5 mRNA (PMID 25613284)
- [Tetradecanoylphorbol Acetate co-treated with Ionomycin] results in decreased expression of DDAH1 mRNA (PMID 25613284)
- [Tetradecanoylphorbol Acetate co-treated with Ionomycin] results in decreased expression of DDB2 mRNA (PMID 25613284)
- [Tetradecanoylphorbol Acetate co-treated with Ionomycin] results in increased expression of DDIAS mRNA (PMID 25613284)
- [Tetradecanoylphorbol Acetate co-treated with Ionomycin] results in increased expression of DDIT3 mRNA (PMID 25613284)
- [Tetradecanoylphorbol Acetate co-treated with Ionomycin] results in decreased expression of DDIT4 mRNA (PMID 25613284)
- [Tetradecanoylphorbol Acetate co-treated with Ionomycin] results in decreased expression of DDIT4L mRNA (PMID 25613284)
- [Tetradecanoylphorbol Acetate co-treated with Ionomycin] results in decreased expression of DDRGK1 mRNA (PMID 25613284)
- [Tetradecanoylphorbol Acetate co-treated with Ionomycin] results in increased expression of DDX1 mRNA (PMID 25613284)
- [Tetradecanoylphorbol Acetate co-treated with Ionomycin] results in increased expression of DDX10 mRNA (PMID 25613284)
- [Tetradecanoylphorbol Acetate co-treated with Ionomycin] results in decreased expression of DDX11 mRNA (PMID 25613284)
- [Tetradecanoylphorbol Acetate co-treated with Ionomycin] results in decreased expression of DDX17 mRNA (PMID 25613284)
- [Tetradecanoylphorbol Acetate co-treated with Ionomycin] results in increased expression of DDX18 mRNA (PMID 25613284)
- [Tetradecanoylphorbol Acetate co-treated with Ionomycin] results in increased expression of DDX21 mRNA (PMID 25613284)
- [Tetradecanoylphorbol Acetate co-treated with Ionomycin] results in increased expression of DDX27 mRNA (PMID 25613284)
- [Tetradecanoylphorbol Acetate co-treated with Ionomycin] results in increased expression of DDX31 mRNA (PMID 25613284)
- [Tetradecanoylphorbol Acetate co-treated with Ionomycin] results in increased expression of DDX3X mRNA (PMID 25613284)
- [Tetradecanoylphorbol Acetate co-treated with Ionomycin] results in increased expression of DDX46 mRNA (PMID 25613284)
- [Tetradecanoylphorbol Acetate co-treated with Ionomycin] results in increased expression of DDX47 mRNA (PMID 25613284)
- [Tetradecanoylphorbol Acetate co-treated with Ionomycin] results in increased expression of DDX52 mRNA (PMID 25613284)
- [Tetradecanoylphorbol Acetate co-treated with Ionomycin] results in increased expression of DDX54 mRNA (PMID 25613284)
- [Tetradecanoylphorbol Acetate co-treated with Ionomycin] results in decreased expression of DEDD mRNA (PMID 25613284)
- [Tetradecanoylphorbol Acetate co-treated with Ionomycin] results in decreased expression of DEDD2 mRNA (PMID 25613284)
- [Tetradecanoylphorbol Acetate co-treated with Ionomycin] results in decreased expression of DEF6 mRNA (PMID 25613284)
- [Tetradecanoylphorbol Acetate co-treated with Ionomycin] results in decreased expression of DEFB1 mRNA (PMID 25613284)
- [Tetradecanoylphorbol Acetate co-treated with Ionomycin] affects the expression of DEK mRNA (PMID 25613284)
- [Tetradecanoylphorbol Acetate co-treated with Ionomycin] results in increased expression of DENND2C mRNA (PMID 25613284)
- [Tetradecanoylphorbol Acetate co-treated with Ionomycin] results in decreased expression of DENND2D mRNA (PMID 25613284)
- [Tetradecanoylphorbol Acetate co-treated with Ionomycin] results in increased expression of DENND4A mRNA (PMID 25613284)
- [Tetradecanoylphorbol Acetate co-treated with Ionomycin] results in decreased expression of DENND5A mRNA (PMID 25613284)
- [Tetradecanoylphorbol Acetate co-treated with Ionomycin] results in decreased expression of DENND5B mRNA (PMID 25613284)
- [Tetradecanoylphorbol Acetate co-treated with Ionomycin] results in decreased expression of DENND6A mRNA (PMID 25613284)
- [Tetradecanoylphorbol Acetate co-treated with Ionomycin] results in decreased expression of DEPDC1B mRNA (PMID 25613284)
- [Tetradecanoylphorbol Acetate co-treated with Ionomycin] results in decreased expression of DERA mRNA (PMID 25613284)
- [Tetradecanoylphorbol Acetate co-treated with Ionomycin] results in increased expression of DESI1 mRNA (PMID 25613284)
- [Tetradecanoylphorbol Acetate co-treated with Ionomycin] results in increased expression of DESI2 mRNA (PMID 25613284)
- [Tetradecanoylphorbol Acetate co-treated with Ionomycin] results in decreased expression of DGAT1 mRNA (PMID 25613284)
- [Tetradecanoylphorbol Acetate co-treated with Ionomycin] results in decreased expression of DGAT2 mRNA (PMID 25613284)
- [Tetradecanoylphorbol Acetate co-treated with Ionomycin] results in decreased expression of DGKA mRNA (PMID 25613284)
- [Tetradecanoylphorbol Acetate co-treated with Ionomycin] results in increased expression of DGKD mRNA (PMID 25613284)
- [Tetradecanoylphorbol Acetate co-treated with Ionomycin] results in decreased expression of DGKE mRNA (PMID 25613284)
- [Tetradecanoylphorbol Acetate co-treated with Ionomycin] results in decreased expression of DGUOK mRNA (PMID 25613284)
- [Tetradecanoylphorbol Acetate co-treated with Ionomycin] results in increased expression of DHCR24 mRNA (PMID 25613284)
- [Tetradecanoylphorbol Acetate co-treated with Ionomycin] results in decreased expression of DHDH mRNA (PMID 25613284)
- [Tetradecanoylphorbol Acetate co-treated with Ionomycin] results in decreased expression of DHRS1 mRNA (PMID 25613284)
- [Tetradecanoylphorbol Acetate co-treated with Ionomycin] results in decreased expression of DHRS11 mRNA (PMID 25613284)
- [Tetradecanoylphorbol Acetate co-treated with Ionomycin] results in decreased expression of DHRS3 mRNA (PMID 25613284)
- [Tetradecanoylphorbol Acetate co-treated with Ionomycin] results in decreased expression of DHRS4 mRNA (PMID 25613284)
- [Tetradecanoylphorbol Acetate co-treated with Ionomycin] results in decreased expression of DHRS7 mRNA (PMID 25613284)
- [Tetradecanoylphorbol Acetate co-treated with Ionomycin] results in increased expression of DHRS9 mRNA (PMID 25613284)
- [Tetradecanoylphorbol Acetate co-treated with Ionomycin] results in increased expression of DHX15 mRNA (PMID 25613284)
- [Tetradecanoylphorbol Acetate co-treated with Ionomycin] results in increased expression of DHX30 mRNA (PMID 25613284)
- [Tetradecanoylphorbol Acetate co-treated with Ionomycin] results in increased expression of DHX33 mRNA (PMID 25613284)
- [Tetradecanoylphorbol Acetate co-treated with Ionomycin] results in decreased expression of DHX34 mRNA (PMID 25613284)
- [Tetradecanoylphorbol Acetate co-treated with Ionomycin] results in increased expression of DHX37 mRNA (PMID 25613284)
- [Tetradecanoylphorbol Acetate co-treated with Ionomycin] results in decreased expression of DHX58 mRNA (PMID 25613284)
- [Tetradecanoylphorbol Acetate co-treated with Ionomycin] results in increased expression of DIAPH3 mRNA (PMID 25613284)
- [Tetradecanoylphorbol Acetate co-treated with Ionomycin] results in decreased expression of DICER1 mRNA (PMID 25613284)
- [Tetradecanoylphorbol Acetate co-treated with Ionomycin] results in increased expression of DIMT1 mRNA (PMID 25613284)
- [Tetradecanoylphorbol Acetate co-treated with Ionomycin] results in decreased expression of DIP2A mRNA (PMID 25613284)
- [Tetradecanoylphorbol Acetate co-treated with Ionomycin] results in increased expression of DIRAS2 mRNA (PMID 25613284)
- [Tetradecanoylphorbol Acetate co-treated with Ionomycin] results in increased expression of DISP1 mRNA (PMID 25613284)
- [Tetradecanoylphorbol Acetate co-treated with Ionomycin] results in increased expression of DKC1 mRNA (PMID 25613284)
- [Tetradecanoylphorbol Acetate co-treated with Ionomycin] results in increased expression of DKK1 mRNA (PMID 25613284)
- [Tetradecanoylphorbol Acetate co-treated with Ionomycin] results in increased expression of DKKL1 mRNA (PMID 25613284)
- [Tetradecanoylphorbol Acetate co-treated with Ionomycin] results in increased expression of DLAT mRNA (PMID 25613284)
- [Tetradecanoylphorbol Acetate co-treated with Ionomycin] results in decreased expression of DLC1 mRNA (PMID 25613284)
- [Tetradecanoylphorbol Acetate co-treated with Ionomycin] results in increased expression of DLD mRNA (PMID 25613284)
- [Tetradecanoylphorbol Acetate co-treated with Ionomycin] results in decreased expression of DLG1 mRNA (PMID 25613284)
- [Tetradecanoylphorbol Acetate co-treated with Ionomycin] results in decreased expression of DLG3 mRNA (PMID 25613284)
- [Tetradecanoylphorbol Acetate co-treated with Ionomycin] affects the expression of DLGAP5 mRNA (PMID 25613284)
- [Tetradecanoylphorbol Acetate co-treated with Ionomycin] results in decreased expression of DLL1 mRNA (PMID 25613284)
- [Tetradecanoylphorbol Acetate co-treated with Ionomycin] results in increased expression of DLX3 mRNA (PMID 25613284)
- [Tetradecanoylphorbol Acetate co-treated with Ionomycin] results in increased expression of DMAC1 mRNA (PMID 25613284)
- [Tetradecanoylphorbol Acetate co-treated with Ionomycin] results in increased expression of DMAP1 mRNA (PMID 25613284)
- [Tetradecanoylphorbol Acetate co-treated with Ionomycin] results in decreased expression of DMBT1 mRNA (PMID 25613284)
- [Tetradecanoylphorbol Acetate co-treated with Ionomycin] results in decreased expression of DMTF1 mRNA (PMID 25613284)
- [Tetradecanoylphorbol Acetate co-treated with Ionomycin] results in decreased expression of DMXL2 mRNA (PMID 25613284)
- [Tetradecanoylphorbol Acetate co-treated with Ionomycin] results in increased expression of DNA2 mRNA (PMID 25613284)
- [Tetradecanoylphorbol Acetate co-treated with Ionomycin] results in decreased expression of DNAAF11 mRNA (PMID 25613284)
- [Tetradecanoylphorbol Acetate co-treated with Ionomycin] results in increased expression of DNAH17 mRNA (PMID 25613284)
- [Tetradecanoylphorbol Acetate co-treated with Ionomycin] results in decreased expression of DNAH9 mRNA (PMID 25613284)
- [Tetradecanoylphorbol Acetate co-treated with Ionomycin] results in increased expression of DNAJA1 mRNA (PMID 25613284)
- [Tetradecanoylphorbol Acetate co-treated with Ionomycin] results in increased expression of DNAJA2 mRNA (PMID 25613284)
- [Tetradecanoylphorbol Acetate co-treated with Ionomycin] results in decreased expression of DNAJB12 mRNA (PMID 25613284)
- [Tetradecanoylphorbol Acetate co-treated with Ionomycin] affects the expression of DNAJB9 mRNA (PMID 25613284)
- [Tetradecanoylphorbol Acetate co-treated with Ionomycin] results in increased expression of DNAJC10 mRNA (PMID 25613284)
- [Tetradecanoylphorbol Acetate co-treated with Ionomycin] results in increased expression of DNAJC15 mRNA (PMID 25613284)
- [Tetradecanoylphorbol Acetate co-treated with Ionomycin] results in increased expression of DNAJC18 mRNA (PMID 25613284)
- [Tetradecanoylphorbol Acetate co-treated with Ionomycin] results in increased expression of DNAJC21 mRNA (PMID 25613284)
- [Tetradecanoylphorbol Acetate co-treated with Ionomycin] results in increased expression of DNAJC27 mRNA (PMID 25613284)
- [Tetradecanoylphorbol Acetate co-treated with Ionomycin] results in increased expression of DNAJC9 mRNA (PMID 25613284)
- [Tetradecanoylphorbol Acetate co-treated with Ionomycin] results in increased expression of DNASE1 mRNA (PMID 25613284)
- [Tetradecanoylphorbol Acetate co-treated with Ionomycin] results in decreased expression of DNASE1L1 mRNA (PMID 25613284)
- [Tetradecanoylphorbol Acetate co-treated with Ionomycin] results in decreased expression of DNASE1L3 mRNA (PMID 25613284)
- [Tetradecanoylphorbol Acetate co-treated with Ionomycin] results in decreased expression of DNASE2 mRNA (PMID 25613284)
- [Tetradecanoylphorbol Acetate co-treated with Ionomycin] results in increased expression of DNM1L mRNA (PMID 25613284)
- [Tetradecanoylphorbol Acetate co-treated with Ionomycin] results in increased expression of DNMT1 mRNA (PMID 25613284)
- [Tetradecanoylphorbol Acetate co-treated with Ionomycin] results in increased expression of DNMT3A mRNA (PMID 25613284)
- [Tetradecanoylphorbol Acetate co-treated with Ionomycin] results in decreased expression of DNPEP mRNA (PMID 25613284)
- [Tetradecanoylphorbol Acetate co-treated with Ionomycin] results in increased expression of DNTTIP2 mRNA (PMID 25613284)
- [Tetradecanoylphorbol Acetate co-treated with Ionomycin] results in decreased expression of DOCK10 mRNA (PMID 25613284)
- [Tetradecanoylphorbol Acetate co-treated with Ionomycin] results in decreased expression of DOCK8 mRNA (PMID 25613284)
- [Tetradecanoylphorbol Acetate co-treated with Ionomycin] results in decreased expression of DOK1 mRNA (PMID 25613284)
- [Tetradecanoylphorbol Acetate co-treated with Ionomycin] results in decreased expression of DOK2 mRNA (PMID 25613284)
- [Tetradecanoylphorbol Acetate co-treated with Ionomycin] results in increased expression of DONSON mRNA (PMID 25613284)
- [Tetradecanoylphorbol Acetate co-treated with Ionomycin] results in decreased expression of DOP1B mRNA (PMID 25613284)
- [Tetradecanoylphorbol Acetate co-treated with Ionomycin] affects the expression of DPAGT1 mRNA (PMID 25613284)
- [Tetradecanoylphorbol Acetate co-treated with Ionomycin] results in decreased expression of DPEP2 mRNA (PMID 25613284)
- [Tetradecanoylphorbol Acetate co-treated with Ionomycin] results in increased expression of DPH5 mRNA (PMID 25613284)
- [Tetradecanoylphorbol Acetate co-treated with Ionomycin] affects the expression of DPH6 mRNA (PMID 25613284)
- [Tetradecanoylphorbol Acetate co-treated with Ionomycin] results in increased expression of DPP3 mRNA (PMID 25613284)
- [Tetradecanoylphorbol Acetate co-treated with Ionomycin] results in decreased expression of DPY19L1 mRNA (PMID 25613284)
- [Tetradecanoylphorbol Acetate co-treated with Ionomycin] results in increased expression of DPY30 mRNA (PMID 25613284)
- [Tetradecanoylphorbol Acetate co-treated with Ionomycin] affects the expression of DRAM1 mRNA (PMID 25613284)
- [Tetradecanoylphorbol Acetate co-treated with Ionomycin] results in increased expression of DRG1 mRNA (PMID 25613284)
- [Tetradecanoylphorbol Acetate co-treated with Ionomycin] results in increased expression of DROSHA mRNA (PMID 25613284)
- [Tetradecanoylphorbol Acetate co-treated with Ionomycin] results in decreased expression of DSE mRNA (PMID 25613284)
- [Tetradecanoylphorbol Acetate co-treated with Ionomycin] results in decreased expression of DSTN mRNA (PMID 25613284)
- [Tetradecanoylphorbol Acetate co-treated with Ionomycin] results in decreased expression of DSTYK mRNA (PMID 25613284)
- [Tetradecanoylphorbol Acetate co-treated with Ionomycin] results in increased expression of DTD1 mRNA (PMID 25613284)
- [Tetradecanoylphorbol Acetate co-treated with Ionomycin] results in increased expression of DTL mRNA (PMID 25613284)
- [Tetradecanoylphorbol Acetate co-treated with Ionomycin] results in increased expression of DTNB mRNA (PMID 25613284)
- [Tetradecanoylphorbol Acetate co-treated with Ionomycin] results in decreased expression of DTWD1 mRNA (PMID 25613284)
- [Tetradecanoylphorbol Acetate co-treated with Ionomycin] results in decreased expression of DTX3L mRNA (PMID 25613284)
- [Tetradecanoylphorbol Acetate co-treated with Ionomycin] results in decreased expression of DTX4 mRNA (PMID 25613284)
- [Tetradecanoylphorbol Acetate co-treated with Ionomycin] results in increased expression of DTYMK mRNA (PMID 25613284)
- [Tetradecanoylphorbol Acetate co-treated with Ionomycin] results in increased expression of DUS4L mRNA (PMID 25613284)
- [Tetradecanoylphorbol Acetate co-treated with Ionomycin] results in increased expression of DUSP1 mRNA (PMID 25613284)
- [Tetradecanoylphorbol Acetate co-treated with Ionomycin] results in increased expression of DUSP10 mRNA (PMID 25613284)
- [Tetradecanoylphorbol Acetate co-treated with Ionomycin] results in increased expression of DUSP2 mRNA (PMID 25613284)
- [Tetradecanoylphorbol Acetate co-treated with Ionomycin] affects the expression of DUSP22 mRNA (PMID 25613284)
- [Tetradecanoylphorbol Acetate co-treated with Ionomycin] results in increased expression of DUSP4 mRNA (PMID 25613284)
- [Tetradecanoylphorbol Acetate co-treated with Ionomycin] results in increased expression of DUSP5 mRNA (PMID 25613284)
- [Tetradecanoylphorbol Acetate co-treated with Ionomycin] results in increased expression of DUSP6 mRNA (PMID 25613284)
- [Tetradecanoylphorbol Acetate co-treated with Ionomycin] results in decreased expression of DUSP7 mRNA (PMID 25613284)
- [Tetradecanoylphorbol Acetate co-treated with Ionomycin] results in increased expression of DUT mRNA (PMID 25613284)
- [Tetradecanoylphorbol Acetate co-treated with Ionomycin] results in decreased expression of DYM mRNA (PMID 25613284)
- [Tetradecanoylphorbol Acetate co-treated with Ionomycin] results in increased expression of DYNC1I1 mRNA (PMID 25613284)
- [Tetradecanoylphorbol Acetate co-treated with Ionomycin] results in decreased expression of DYNC2I2 mRNA (PMID 25613284)
- [Tetradecanoylphorbol Acetate co-treated with Ionomycin] results in increased expression of DYNLL2 mRNA (PMID 25613284)
- [Tetradecanoylphorbol Acetate co-treated with Ionomycin] results in increased expression of DYNLT1 mRNA (PMID 25613284)
- [Tetradecanoylphorbol Acetate co-treated with Ionomycin] results in decreased expression of DYNLT3 mRNA (PMID 25613284)
- [Tetradecanoylphorbol Acetate co-treated with Ionomycin] results in decreased expression of DYRK1B mRNA (PMID 25613284)
- [Tetradecanoylphorbol Acetate co-treated with Ionomycin] results in decreased expression of DYRK2 mRNA (PMID 25613284)
- [Tetradecanoylphorbol Acetate co-treated with Ionomycin] results in increased expression of DYRK3 mRNA (PMID 25613284)
- [Tetradecanoylphorbol Acetate co-treated with Ionomycin] results in decreased expression of DYSF mRNA (PMID 25613284)
- [Tetradecanoylphorbol Acetate co-treated with Ionomycin] results in increased expression of E2F1 mRNA (PMID 25613284)
- [Tetradecanoylphorbol Acetate co-treated with Ionomycin] results in decreased expression of E2F7 mRNA (PMID 25613284)
- [Tetradecanoylphorbol Acetate co-treated with Ionomycin] results in decreased expression of E4F1 mRNA (PMID 25613284)
- [Tetradecanoylphorbol Acetate co-treated with Ionomycin] results in decreased expression of EAF1 mRNA (PMID 25613284)
- [Tetradecanoylphorbol Acetate co-treated with Ionomycin] results in increased expression of EAF2 mRNA (PMID 25613284)
- [Tetradecanoylphorbol Acetate co-treated with Ionomycin] results in increased expression of EBF1 mRNA (PMID 25613284)
- [Tetradecanoylphorbol Acetate co-treated with Ionomycin] results in increased expression of EBNA1BP2 mRNA (PMID 25613284)
- [Tetradecanoylphorbol Acetate co-treated with Ionomycin] results in increased expression of EBP mRNA (PMID 25613284)
- [Tetradecanoylphorbol Acetate co-treated with Ionomycin] results in decreased expression of EBPL mRNA (PMID 25613284)
- [Tetradecanoylphorbol Acetate co-treated with Ionomycin] results in increased expression of ECD mRNA (PMID 25613284)
- [Tetradecanoylphorbol Acetate co-treated with Ionomycin] results in increased expression of ECE1 mRNA (PMID 25613284)
- [Tetradecanoylphorbol Acetate co-treated with Ionomycin] results in decreased expression of ECHDC1 mRNA (PMID 25613284)
- [Tetradecanoylphorbol Acetate co-treated with Ionomycin] results in decreased expression of ECM1 mRNA (PMID 25613284)
- [Tetradecanoylphorbol Acetate co-treated with Ionomycin] results in increased expression of ECSIT mRNA (PMID 25613284)
- [Tetradecanoylphorbol Acetate co-treated with Ionomycin] results in increased expression of ECT2 mRNA (PMID 25613284)
- [Tetradecanoylphorbol Acetate co-treated with Ionomycin] results in decreased expression of EDEM1 mRNA (PMID 25613284)
- [Tetradecanoylphorbol Acetate co-treated with Ionomycin] results in increased expression of EDNRB mRNA (PMID 25613284)
- [Tetradecanoylphorbol Acetate co-treated with Ionomycin] results in increased expression of EEA1 mRNA (PMID 25613284)
- [Tetradecanoylphorbol Acetate co-treated with Ionomycin] results in increased expression of EED mRNA (PMID 25613284)
- [Tetradecanoylphorbol Acetate co-treated with Ionomycin] results in increased expression of EEF1E1 mRNA (PMID 25613284)
- [Tetradecanoylphorbol Acetate co-treated with Ionomycin] results in decreased expression of EEF2K mRNA (PMID 25613284)
- [Tetradecanoylphorbol Acetate co-treated with Ionomycin] results in decreased expression of EEPD1 mRNA (PMID 25613284)
- [Tetradecanoylphorbol Acetate co-treated with Ionomycin] results in decreased expression of EFCAB11 mRNA (PMID 25613284)
- [Tetradecanoylphorbol Acetate co-treated with Ionomycin] results in decreased expression of EFCAB14 mRNA (PMID 25613284)
- [Tetradecanoylphorbol Acetate co-treated with Ionomycin] results in decreased expression of EFCAB2 mRNA (PMID 25613284)
- [Tetradecanoylphorbol Acetate co-treated with Ionomycin] results in increased expression of EFCAB7 mRNA (PMID 25613284)
- [Tetradecanoylphorbol Acetate co-treated with Ionomycin] results in decreased expression of EFHC1 mRNA (PMID 25613284)
- [Tetradecanoylphorbol Acetate co-treated with Ionomycin] results in increased expression of EFL1 mRNA (PMID 25613284)
- [Tetradecanoylphorbol Acetate co-treated with Ionomycin] results in increased expression of EFNA3 mRNA (PMID 25613284)
- [Tetradecanoylphorbol Acetate co-treated with Ionomycin] results in increased expression of EFTUD2 mRNA (PMID 25613284)
- [Tetradecanoylphorbol Acetate co-treated with Ionomycin] results in increased expression of EGLN1 mRNA (PMID 25613284)
- [Tetradecanoylphorbol Acetate co-treated with Ionomycin] results in decreased expression of EGLN3 mRNA (PMID 25613284)
- [Tetradecanoylphorbol Acetate co-treated with Ionomycin] results in increased expression of EGR1 mRNA (PMID 25613284)
- [Tetradecanoylphorbol Acetate co-treated with Ionomycin] results in increased expression of EGR2 mRNA (PMID 25613284)
- [Tetradecanoylphorbol Acetate co-treated with Ionomycin] results in increased expression of EGR3 mRNA (PMID 25613284)
- [Tetradecanoylphorbol Acetate co-treated with Ionomycin] results in decreased expression of EHBP1L1 mRNA (PMID 25613284)
- [Tetradecanoylphorbol Acetate co-treated with Ionomycin] affects the expression of EHD3 mRNA (PMID 25613284)
- [Tetradecanoylphorbol Acetate co-treated with Ionomycin] results in decreased expression of EHMT2 mRNA (PMID 25613284)
- [Tetradecanoylphorbol Acetate co-treated with Ionomycin] results in increased expression of EI24 mRNA (PMID 25613284)
- [Tetradecanoylphorbol Acetate co-treated with Ionomycin] results in increased expression of EIF1AX mRNA (PMID 25613284)
- [Tetradecanoylphorbol Acetate co-treated with Ionomycin] results in increased expression of EIF1B mRNA (PMID 25613284)
- [Tetradecanoylphorbol Acetate co-treated with Ionomycin] results in increased expression of EIF2A mRNA (PMID 25613284)
- [Tetradecanoylphorbol Acetate co-treated with Ionomycin] results in decreased expression of EIF2AK2 mRNA (PMID 25613284)
- [Tetradecanoylphorbol Acetate co-treated with Ionomycin] results in decreased expression of EIF2AK3 mRNA (PMID 25613284)
- [Tetradecanoylphorbol Acetate co-treated with Ionomycin] results in decreased expression of EIF2AK4 mRNA (PMID 25613284)
- [Tetradecanoylphorbol Acetate co-treated with Ionomycin] results in increased expression of EIF2B3 mRNA (PMID 25613284)
- [Tetradecanoylphorbol Acetate co-treated with Ionomycin] results in increased expression of EIF2B4 mRNA (PMID 25613284)
- [Tetradecanoylphorbol Acetate co-treated with Ionomycin] results in increased expression of EIF2B5 mRNA (PMID 25613284)
- [Tetradecanoylphorbol Acetate co-treated with Ionomycin] results in increased expression of EIF2D mRNA (PMID 25613284)
- [Tetradecanoylphorbol Acetate co-treated with Ionomycin] results in increased expression of EIF2S1 mRNA (PMID 25613284)
- [Tetradecanoylphorbol Acetate co-treated with Ionomycin] results in increased expression of EIF2S2 mRNA (PMID 25613284)
- [Tetradecanoylphorbol Acetate co-treated with Ionomycin] results in increased expression of EIF3A mRNA (PMID 25613284)
- [Tetradecanoylphorbol Acetate co-treated with Ionomycin] results in increased expression of EIF3B mRNA (PMID 25613284)
- [Tetradecanoylphorbol Acetate co-treated with Ionomycin] results in increased expression of EIF3D mRNA (PMID 25613284)
- [Tetradecanoylphorbol Acetate co-treated with Ionomycin] results in increased expression of EIF3E mRNA (PMID 25613284)
- [Tetradecanoylphorbol Acetate co-treated with Ionomycin] results in increased expression of EIF3I mRNA (PMID 25613284)
- [Tetradecanoylphorbol Acetate co-treated with Ionomycin] results in increased expression of EIF3J mRNA (PMID 25613284)
- [Tetradecanoylphorbol Acetate co-treated with Ionomycin] results in increased expression of EIF3M mRNA (PMID 25613284)
- [Tetradecanoylphorbol Acetate co-treated with Ionomycin] results in increased expression of EIF4A2 mRNA (PMID 25613284)
- [Tetradecanoylphorbol Acetate co-treated with Ionomycin] results in increased expression of EIF4E mRNA (PMID 25613284)
- [Tetradecanoylphorbol Acetate co-treated with Ionomycin] results in increased expression of EIF4E1B mRNA (PMID 25613284)
- [Tetradecanoylphorbol Acetate co-treated with Ionomycin] results in decreased expression of EIF4E2 mRNA (PMID 25613284)
- [Tetradecanoylphorbol Acetate co-treated with Ionomycin] results in decreased expression of EIF4E3 mRNA (PMID 25613284)
- [Tetradecanoylphorbol Acetate co-treated with Ionomycin] results in increased expression of EIF4EBP1 mRNA (PMID 25613284)
- [Tetradecanoylphorbol Acetate co-treated with Ionomycin] results in increased expression of EIF4G1 mRNA (PMID 25613284)
- [Tetradecanoylphorbol Acetate co-treated with Ionomycin] results in increased expression of ELAC2 mRNA (PMID 25613284)
- [Tetradecanoylphorbol Acetate co-treated with Ionomycin] results in increased expression of ELAVL1 mRNA (PMID 25613284)
- [Tetradecanoylphorbol Acetate co-treated with Ionomycin] results in decreased expression of ELF2 mRNA (PMID 25613284)
- [Tetradecanoylphorbol Acetate co-treated with Ionomycin] results in decreased expression of ELF4 mRNA (PMID 25613284)
- [Tetradecanoylphorbol Acetate co-treated with Ionomycin] results in decreased expression of ELK3 mRNA (PMID 25613284)
- [Tetradecanoylphorbol Acetate co-treated with Ionomycin] results in decreased expression of ELL3 mRNA (PMID 25613284)
- [Tetradecanoylphorbol Acetate co-treated with Ionomycin] results in increased expression of ELOB mRNA (PMID 25613284)
- [Tetradecanoylphorbol Acetate co-treated with Ionomycin] results in increased expression of ELOC mRNA (PMID 25613284)
- [Tetradecanoylphorbol Acetate co-treated with Ionomycin] results in increased expression of ELOVL3 mRNA (PMID 25613284)
- [Tetradecanoylphorbol Acetate co-treated with Ionomycin] results in increased expression of ELOVL5 mRNA (PMID 25613284)
- [Tetradecanoylphorbol Acetate co-treated with Ionomycin] results in increased expression of ELOVL6 mRNA (PMID 25613284)
- [Tetradecanoylphorbol Acetate co-treated with Ionomycin] results in increased expression of ELP2 mRNA (PMID 25613284)
- [Tetradecanoylphorbol Acetate co-treated with Ionomycin] affects the expression of ELP4 mRNA (PMID 25613284)
- [Tetradecanoylphorbol Acetate co-treated with Ionomycin] results in increased expression of ELP5 mRNA (PMID 25613284)
- [Tetradecanoylphorbol Acetate co-treated with Ionomycin] results in increased expression of EMB mRNA (PMID 25613284)
- [Tetradecanoylphorbol Acetate co-treated with Ionomycin] results in decreased expression of EMC9 mRNA (PMID 25613284)
- [Tetradecanoylphorbol Acetate co-treated with Ionomycin] results in decreased expression of EME1 mRNA (PMID 25613284)
- [Tetradecanoylphorbol Acetate co-treated with Ionomycin] results in increased expression of EMG1 mRNA (PMID 25613284)
- [Tetradecanoylphorbol Acetate co-treated with Ionomycin] results in decreased expression of EML3 mRNA (PMID 25613284)
- [Tetradecanoylphorbol Acetate co-treated with Ionomycin] results in decreased expression of EML4 mRNA (PMID 25613284)
- [Tetradecanoylphorbol Acetate co-treated with Ionomycin] results in decreased expression of ENO3 mRNA (PMID 25613284)
- [Tetradecanoylphorbol Acetate co-treated with Ionomycin] results in decreased expression of ENPEP mRNA (PMID 25613284)
- [Tetradecanoylphorbol Acetate co-treated with Ionomycin] results in increased expression of ENPP1 mRNA (PMID 25613284)
- [Tetradecanoylphorbol Acetate co-treated with Ionomycin] results in increased expression of ENPP2 mRNA (PMID 25613284)
- [Tetradecanoylphorbol Acetate co-treated with Ionomycin] results in decreased expression of ENTPD3 mRNA (PMID 25613284)
- [Tetradecanoylphorbol Acetate co-treated with Ionomycin] results in increased expression of ENY2 mRNA (PMID 25613284)
- [Tetradecanoylphorbol Acetate co-treated with Ionomycin] results in increased expression of EOGT mRNA (PMID 25613284)
- [Tetradecanoylphorbol Acetate co-treated with Ionomycin] results in decreased expression of EP300 mRNA (PMID 25613284)
- [Tetradecanoylphorbol Acetate co-treated with Ionomycin] results in decreased expression of EPB41 mRNA (PMID 25613284)
- [Tetradecanoylphorbol Acetate co-treated with Ionomycin] results in decreased expression of EPB41L3 mRNA (PMID 25613284)
- [Tetradecanoylphorbol Acetate co-treated with Ionomycin] results in decreased expression of EPC1 mRNA (PMID 25613284)
- [Tetradecanoylphorbol Acetate co-treated with Ionomycin] affects the expression of EPCAM mRNA (PMID 25613284)
